Possible Homo sapiens genes, matched automatically to the figure's text: SOCS1, MYD88, IRAK1, IRAK2, IL1B

Caption: miRNA pathways in mature immune cell function. Schematic of TLR signaling in response to pathogenic stimuli. Following TLR activation, subsequent downstream signaling through MyD88/TRAF (shown) or TRAM, TRIF, and TIRAP (not shown) results in NFκB nuclear localization, which promotes the expression of several miRNAs, including miR-21, miR-101, miR-147, miR-146a/b, and miR-155. MAPK signaling also enhances the early inflammatory response by inducing the nuclear translocation and activation of AP-1, resulting in the production of early pro-inflammatory mediators such as TNF-α and IL-1. miR-155 enhances inflammation by targeting the TLR antagonists SHIP1 and SOCS1. Conversely, miR-147 antagonizes TLR activation, potentially by targeting upstream signaling molecules such as MyD88. miR-146a/b also negatively regulate TLRs by targeting the pro-inflammatory molecules IRAK1, IRAK2, and TRAF6. Deregulation of TLR signaling occurs in chronic auto-inflammatory disorders, such as RA. Patients with RA also exhibit altered expression of miR-155 and miR-146 (red knob-end line), further suggesting a link between these miRNA and the TLR signaling pathway. TLRs are also expressed on HSCs and drive myeloid-biased proliferation and differentiation in response to stimulation with microbial ligands. The aberrant overexpression of miR-155 in the bone marrow progenitor compartment leads to the development of an MPD in a SHIP1-dependent mechanism (red knob-end line). Conversely, miR-146a (and miR-145—not pictured) are deleted in 5q–Syndrome, a subtype of MDS. The MAPK and PI3K/Akt signaling cascades also play an important role in the regulation of TLR signaling. MAPK signaling is associated with early, NFκB-independent inflammation and the production of pro-inflammatory cytokines TNFα, IL-1β, and IL-6 via AP-1. miR-101 enhances the inflammatory response by targeting MKP-1, an antagonist of both JNK and p38 MAPKs. In contrast, PI3K/Akt signaling has been reported to negatively regulate the inflammatory response via the production of IL-10. miR-21 is robustly upregulated in response to TLR stimulation, and may target the PI3K inhibitor PTEN to drive enhanced PI3K/Akt signaling and the resolution of inflammation by enhanced IL-10 production. AP-1, activator protein 1; IRAK1/2, IL-1R-associated kinase 1 and 2; MAPK, mitogen-activated protein kinase; MDS, myelodysplastic syndrome; miR, microRNA; MPK1, map kinase phosphatase 1; MPD, myeloproliferative disease; MyD88, myeloid differentiation primary response gene 88; NFκB, nuclear factor kappa-light-chain-enhancer of activated B cells; PAMP, pathogen-associated molecular pattern; PI3K, phosphatidylinosital 3-kinases; PTEN, phosphatase and tensin homolog; RA, rheumatoid arthritis; SHIP1, SH2-domain-containing inositol-5-phosphatase 1; SOCS1, suppressor of cytokine signaling 1; TLR, Toll-like receptor; TRAF6, TNF-receptor-associated factor 6. Black arrows represent normal TLR signaling, red lines indicate abnormal signaling, arrowhead represents causal mechanism, ⊥-ended dashed lines represent inhibitory mechanism, knob-end represents aberrant expression associated with abnormal signaling/phenotype.
Paper: MicroRNAs in the Midst of Myeloid Signal Transduction. SARA L. STOFFERS, et al. J Cell Physiol. ;227(2):525-533. PMC5569249, Fig. 2
Pathway figure: miRNA pathways in mature immune cell function
